C-glucosyl-2-hydroxyflavanone (cpd23517) in ModelSEED biochemistry

formula C21H22O11, charge 0, mass 466.0; SMILES O=C(CC(=O)c1c(O)cc(O)c([C@@H]2O[C@H](CO)[C@@H](O)[C@H](O)[C@H]2O)c1O)c1ccc(O)cc1; InChIKey GCEHZSFCBPUADZ-VJXVFPJBSA-N

Synonyms: 3-C-glucosyl-2,4,4',6-tetrahydroxydibenzoylmethane

MetaCyc CPD-12656, CPD-15088

Formed in:
- dibenzoylmethane + Glucose => H2O + C-glucosyl-2-hydroxyflavanone (rxn22051)
- UDP-glucose + 2-hydroxynaringenin => UDP + H+ + C-glucosyl-2-hydroxyflavanone (rxn45701)
- UDP-glucose + dibenzoylmethane => UDP + H+ + C-glucosyl-2-hydroxyflavanone (rxn48164)
Consumed in:
- C-glucosyl-2-hydroxyflavanone => 2 H+ + Isoorientin (rxn22052)
- C-glucosyl-2-hydroxyflavanone <=> H2O + Isovitexin (rxn41133)
- C-glucosyl-2-hydroxyflavanone <=> 6-C-glucosyl-2-hydroxynaringenin (rxn41342)
- UDP-glucose + C-glucosyl-2-hydroxyflavanone => UDP + 2 H+ + 3,5-di-C-glucosyl-2,4,4',6-tetrahydroxydibenzoylmethane (rxn42030)
- C-glucosyl-2-hydroxyflavanone <=> H2O + 2 H+ + Vitexin (rxn42133)